glycine biosynthesis I

Organisms with evidence: Arabidopsis thaliana col, Escherichia coli K-12 substr. MG1655, Saccharomyces cerevisiae
Source: MetaCyc

Identifier: GLYSYN-PWY
Pathway class: Glycine Biosynthesis
Part of: superpathway of L-serine and glycine biosynthesis I
Linked pathways: L-serine -> L-serine biosynthesis I
Expected taxonomic range: Bacteria; Eukaryota
References: PMID 9398220

Summary:
General Background

Saccharomyces cerevisiae can biosynthesize glycine via three different pathways.

When the cells are grown with glucose as the carbon source, two alternative pathways operate. In one pathway L-threonine aldolase, encoded by GLY1, produces glycine from L-threonine (which is produced from the glycolytic intermediate oxaloacetate) (see glycine biosynthesis IV). In the other pathway glycine is formed from L-serine (a product of 3-phospho-D-glycerate, another glycolytic intermediate) via two serine hydroxymethyltransferases - a cytosolic enzyme (SHMT2) and a mitochondrial enzyme (SHMT1) (see glycine biosynthesis I). The two isoforms are reported to work in opposite directions, depending on the culture conditions [PMID 9398220].

When the cells are grown with a non-fermentable carbon source, such as ethanol and acetate, glycine is produced from glyoxylate, a product of the glyoxylate cycle, by the enzyme alanine--glyoxylate aminotransferase 1 (see glycine biosynthesis III).

About This Pathway

This single reaction pathway, catalyzed by serine hydroxymethyltransferase, is the major pathway for biosynthesis of glycine in Escherichia coli K-12, and the main source for one carbon units, which are stored in the form of 5,10-methylenetetrahydropteroyl mono-L-glutamate.

In Saccharomyces cerevisiae, mitochondrial and cytoplasmic serine hydroxymethyltransferase (SHMT) isozymes are encoded by distinct nuclear genes (SHM1 and SHM2). As in Escherichia coli, SHMT is the major provider of not only glycine, but also of one-carbon units [PMID 9398220].

When yeast was grown on L-serine as the primary one-carbon source, the cytoplasmic isozyme was the main provider of glycine and one-carbon groups for purine synthesis. When grown on glycine, the mitochondrial SHMT was the predominant isozyme catalyzing the synthesis of serine from glycine and one-carbon units. However, when both serine and glycine were present, the mitochondrial SHMT made a significant contribution of one-carbon units, but not glycine, for purine synthesis [PMID 9398220].

Reactions in order:
1. L-serine + a tetrahydrofolate <=> glycine + a 5,10-methylenetetrahydrofolate + H2O (EC 2.1.2.1; GLYOHMETRANS-RXN)
   enzyme: serine hydroxymethyltransferase [Arabidopsis thaliana], encoded by SHM1 (At4g37930)
   enzyme: serine hydroxymethyltransferase [Saccharomyces cerevisiae], encoded by SHM2 (YLR058C), SHM1 (YBR263W)
   enzyme: 5,10-methylenetetrahydrofolate:glycine hydroxymethyltransferase, gene not recorded (protein serine hydroxymethyltransferase)
   enzyme: serine hydroxymethyltransferase, gene not recorded (protein serine hydroxymethyltransferase subunit); cofactors: a tetrahydrofolate; inhibited by glyoxylate, pyridoxal 5'-phosphate, Na+, K+, Ca2+
   enzyme: serine hydroxymethyltransferase [Homo sapiens], encoded by SHMT2 (P34897); located in mitochondrion
   enzyme: serine hydroxymethyltransferase [Mycoplasma pneumoniae], encoded by glyA (MPN_576); located in cytosol
   enzyme: serine hydroxymethyltransferase [Homo sapiens], encoded by SHMT1 (P34896); located in cytosol
   enzyme: serine hydroxymethyltransferase, gene not recorded
   enzyme: serine hydroxymethyltransferase [Hyphomicrobium methylovorum], encoded by glyA (P34895); cofactors: pyridoxal 5'-phosphate
   enzyme: 5,10-methylenetetrahydrofolate:glycine hydroxymethyltransferase [Escherichia coli], encoded by glyA (b2551); cofactors: pyridoxal 5'-phosphate; inhibited by methylmethanethiosulfonate, 5,5'-dithio-bis-2-nitrobenzoate, chloride (competitive), D-alanine; located in cytosol
   enzyme: serine hydroxymethyltransferase, gene not recorded; cofactors: pyridoxal 5'-phosphate; inhibited by pyridoxamine 5'-phosphate
   enzyme: serine hydroxymethyltransferase [Sinorhizobium meliloti], encoded by glyA1 (R01208); cofactors: pyridoxal 5'-phosphate
   enzyme: 5,10-methylenetetrahydrofolate:glycine hydroxymethyltransferase [Methylobacterium extorquens], encoded by glyA; located in cytosol

Genes (6): SHM1, SHM2, SHMT2, glyA, SHMT1, glyA1
